Candidate Homo sapiens genes, from OCR of the figure and alias matching: SQOR, CBS, ETHE1, MPST, CTH, TST, SUOX

Caption: H2S and O2 metabolism intersect at the ETC. H2S is produced by the trans-sulfuration pathway enzymes CBS and CTH from cysteine and/or homocysteine (Hcy) or from 3-mercaptopyruvate (3-MP) by MPST (blue arrows). The mitochondrial sulfide oxidation pathway (yellow boxes) oxidizes H2S as CoQ is reduced by SQOR in the first step. Glutathione persulfide (GSSH) generated in this step is further oxidized to either thiosulfate or sulfate by ETHE1, TST, and SUOX. Electrons from CoQH2 typically proceed to complex IV driving O2 consumption but are redirected to complex II when complex IV is inhibited or O2 is limiting. Complex II uses fumarate (Fum) as a terminal electron acceptor, reducing it to succinate (Suc). CBS, cystathionine β-synthase; CoQ, coenzyme Q; CTH, γ-cystathionase; ETC, electron transport chain; ETHE1, persulfide dioxygenase; H2S, hydrogen sulfide; MPST, mercaptopyruvate sulfurtransferase; O2, oxygen; SQOR, sulfide quinone oxidoreductase; SUOX, sulfite oxidase; TST, thiosulfate sulfur transferase
Paper: Power and poison: The intersections of H2S and O2 metabolism. Joseph Brake, et al. J Biol Chem. 2025 Dec;301(12). PMC12661444, F1
Pathway figure: H2S and O2 metabolism intersect at the ETC
